Pathway figure: Regulatory pathway of EPS on TLR2 and the nuclear receptor PPAR gamma
Paper: The Role of Microbial Exopolysaccharides in Preventing and Treating Cardiovascular Diseases. Enrique A. Sanhueza-Carrera, et al. Microorganisms. 2025 Jul;13(7). PMC12299704, F5
Candidate Homo sapiens genes, from OCR of the figure and alias matching: MYD88, TLR2, FABP4, FAS, CYP7A1, CD36, SIRT1

Caption: The regulatory pathway of EPS on TLR2 and the nuclear receptor PPAR gamma. EPSs bind to TLR2 at the cell membrane, initiating downstream signaling via the adaptor protein MyD88, which activates both the IKK complex and MAPK pathways. This leads to the nuclear translocation of NF-κB and AP-1, transcription factors involved in inflammatory responses, which are subsequently suppressed by PPARγ activation. EPSs also influence fatty acid metabolism, increasing intracellular fatty acid levels, which, in turn, further modulate the PPARγ activity. Activated PPARγ, in complex with RXR and regulated via SUMOylation, inhibits inflammatory gene expression and promotes the transcription of genes involved in lipid metabolism, including the upregulation of ATGL, HSL, and CPT1 and the downregulation of Fabp4, aP2, and FAS. Additionally, EPSs enhance glucose uptake through increased Glut2 expression and the activation of glucokinase (GK) while promoting the activation of the AMPK and MAPK pathways, which leads to decreased glucose-6-phosphatase (G6P) activity. EPSs also upregulate SIRT1, which contributes to metabolic regulation, and modulate cholesterol and fatty acid metabolism through the activation of Cyp7a1 and Cd36, as well as the inhibition of HMG-CoA reductase
